Type: synthetic organic, approved drug

Targets:
- colony stimulating factor 1 receptor [CSF1R] (inhibitor, inhibition; pIC50 7.9; human; PMID 26222558)
- cyclin dependent kinase 19 [CDK19] (inhibitor, inhibition; pIC50 6.8; human; PMID 26222558)
- fms related receptor tyrosine kinase 1 [FLT1] (inhibitor, inhibition; pIC50 6.1; human; PMID 26222558)
- fms related receptor tyrosine kinase 3 [FLT3] (inhibitor, inhibition; pIC50 6.8; human; PMID 26222558)
- kinase insert domain receptor [KDR] (inhibitor, inhibition; pIC50 6.4; human; PMID 26222558)
- KIT proto-oncogene, receptor tyrosine kinase [KIT] (inhibitor, inhibition; pIC50 7.6; human; PMID 26222558)
- LCK proto-oncogene, Src family tyrosine kinase [LCK] (inhibitor, inhibition; pIC50 6.1; human; PMID 26222558)
- neurotrophic receptor tyrosine kinase 3 [NTRK3] (inhibitor, inhibition; pIC50 6.1; human; PMID 26222558)

Ligand: pexidartinib